DDX31 (Homo sapiens): relations recorded in Comparative Toxicogenomics Database
This database curates links between chemicals and genes. Its gene-to-gene pairs are inferred by rule, often only because both genes are linked to the same chemical, so the cited papers may not show a direct effect.

DDX31 has its state changed by OGA.
DDX31 is affected by 17beta-estradiol [PMID 31614463]; Arsenic [PMID 25304211]; CGP 52608 [PMID 28238834]; aflatoxin B1 [PMID 19770486, 22100608, 27153756]; all-trans-retinoic acid [PMID 33167477]; alpha phellandrene [PMID 25075043]; amiodarone [PMID 19774075]; cadmium dichloride [PMID 26472689]; coumarin [PMID 35688186]; doxorubicin [PMID 29803840]; enzyme inhibitor [PMID 23301498]; fulvestrant [PMID 31601247]; gold molecular entity [PMID 34973136]; ribonucleotide; urethane [PMID 28818685]; valproic acid [PMID 23179753].
DDX31 is in a complex with RORA.